GPCR downstream signalling

Organism: Homo sapiens
Source: Reactome R-HSA-388396; GO: G protein-coupled receptor signaling pathway (GO:0007186)

Parent pathway: Signaling by GPCR
Sub-pathways:
- G-protein beta:gamma signalling
- G alpha (q) signalling events
- G alpha (s) signalling events
- G alpha (12/13) signalling events
- G alpha (i) signalling events
- G alpha (z) signalling events

G protein-coupled receptors (GPCRs) are classically defined as the receptor, G-protein and downstream effectors, the alpha subunit of the G-protein being the primary signaling molecule. However, it has become clear that this greatly oversimplifies the complexities of GPCR signaling (Gurevich & Gurevich 2008). The beta:gamma G-protein dimer is also involved in downstream signaling (Smrcka 2008) and some receptors form metastable complexes with accessory proteins such as the arrestins.
GPCRs are involved in many diverse signaling events (Kristiansen 2004), using a variety of pathways that include modulation of adenylyl cyclase, phospholipase C, the mitogen activated protein kinases (MAPKs), extracellular signal regulated kinase (ERK) c-Jun-NH2-terminal kinase (JNK) and p38 MAPK. Regulator of G-protein Signalling (RGS) proteins can directly inhibit the activity of the G-alpha subunit (Soundararajan et al. 2008).
The general function of the G alpha-s subunit (Gs) is to activate adenylate cyclase (Tesmer et al. 1997), which in turn produces cyclic-AMP (cAMP), leading to the activation of cAMP-dependent protein kinases (often referred to collectively as Protein Kinase A). The signal from the ligand-stimulated GPCR is amplified because the receptor can activate several Gs heterotrimers before it is inactivated.
The classical signalling mechanism for G alpha-i (Gi) is inhibition of the cAMP dependent pathway through inhibition of adenylate cyclase (Dessauer et al. 2002). Decreased production of cAMP results in decreased activity of cAMP-dependent protein kinases.
G alpha-z (Gz) is a member of the Gi family. Unlike other Gi family members it is pertussis toxin-insensitive. Gz interacts with Rap1 GTPase activating protein (RAP1GAP) to attenuate Rap1 signaling.
The classic signalling route for G alpha-q (Gq) is activation of phospholipase C beta, leading to phosphoinositide hydrolysis, calcium mobilization and protein kinase C activation. This provides a path to calcium-regulated kinases and phosphatases, GEFs, MAP kinases and many other proteins.
The G-alpha-12/13 (G12/13) family is probably the least well characterized, at least in part because G12/13 coupling is more difficult to determine than for other subtypes, G12/13 is best known for involvement in the processes of cell proliferation and morphology, such as stress fiber and focal adhesion formation. Interactions with Rho guanine nucleotide exchange factors (RhoGEFs) are thought to mediate many of these processes. (Buhl et al.1995, Sugimoto et al. 2003). Activation of Rho or the regulation of events through Rho is often taken as evidence of G12/13 signaling. Receptors that are coupled with G12/13 invariably couple with one or more other G protein subtypes, usually Gq.
Evidence (PubMed): 9417641, 13679574, 18240029, 12040175, 18515421, 18488142, 19935667, 18434541, 15251227, 12058044

Members (sub-pathways included) (632): ABHD12, ABHD6, ABR, ACKR3, ADCY1, ADCY2, ADCY3, ADCY4, ADCY5, ADCY6, ADCY7, ADCY8, ADCY9, ADCYAP1, ADCYAP1R1, ADM, ADM2, ADORA1, ADORA2A, ADORA2B, ADORA3, ADRA1A, ADRA1B, ADRA1D, ADRA2A, ADRA2B, ADRA2C, ADRB1, ADRB2, ADRB3, AGT, AGTR1, AGTR2, AHCYL1, AKAP13, AKT1, AKT2, AKT3, ANXA1, APLN, APLNR, APP, ARHGEF1, ARHGEF10, ARHGEF10L, ARHGEF11, ARHGEF12, ARHGEF15, ARHGEF16, ARHGEF17, ARHGEF18, ARHGEF19, ARHGEF2, ARHGEF25, ARHGEF26, ARHGEF3, ARHGEF33, ARHGEF35, ARHGEF37, ARHGEF38, ARHGEF39, ARHGEF4, ARHGEF40, ARHGEF5, ARHGEF6, ARHGEF7, ARHGEF9, ARRB1, ARRB2, AVP, AVPR1A, AVPR1B, AVPR2, BDKRB1, BDKRB2, BRS3, BTK, C3, C3AR1, C5, C5AR1, CALCA, CALCB, CALCR, CALCRL, CALM1, CAMK2A, CAMK2B, CAMK2D, CAMK2G, CAMK4, CAMKK1, CAMKK2, CASR, CCK, CCKAR, CCKBR, CCL1, CCL13, CCL16, CCL19, CCL20, CCL21, CCL23, CCL25, CCL27, CCL28, CCL4, CCL4L1, CCL5, CCR1, CCR10, CCR2, CCR3, CCR4, CCR5, CCR6, CCR7, CCR8, CCR9, CDC42, CDK5, CGA, CHRM1, CHRM2, CHRM3, CHRM4, CHRM5, CNR1, CNR2, CORT, CREB1, CRH, CRHR1, CRHR2, CX3CL1, CX3CR1, CXCL1, CXCL10, CXCL11, CXCL12, CXCL13, CXCL16, CXCL2, CXCL3, CXCL5, CXCL6, CXCL8, CXCL9, CXCR1, CXCR2, CXCR3, CXCR4, CXCR5, CXCR6, CYSLTR1, CYSLTR2, DAGLA, DAGLB, DGKA, DGKB, DGKD, DGKE, DGKG, DGKH, DGKI, DGKK, DGKQ, DGKZ, DRD1, DRD3, DRD4, DRD5, ECT2, EDN1, EDN2, EDN3, EDNRA, EDNRB, EGFR, F2, F2R, F2RL1, F2RL2, F2RL3, FFAR1, FFAR2, FFAR3, FFAR4, FGD1, FGD2, FGD3, FGD4, FPR1, FPR2, FPR3, FSHB, FSHR, GABBR1, GABBR2, GAL, GALR1, GALR2, GALR3, GAST, GCG, GCGR, GHRH, GHRHR, GHRL, GHSR, GIP, GIPR, GLP1R, GLP2R, GNA11, GNA12, GNA13, GNA14, GNA15, GNAI1, GNAI2, GNAI3, GNAL, GNAQ, GNAS, GNAT1, GNAT2, GNAT3, GNAZ, GNB1, GNB2, GNB3, GNB4, GNB5, GNG10, GNG11, GNG12, GNG13, GNG2, GNG3, GNG4, GNG5, GNG7, GNG8, GNGT1, GNGT2, GNRH1, GNRH2, GNRHR, GNRHR2, GPBAR1, GPER1, GPHA2, GPHB5, GPR132, GPR143, GPR15, GPR150, GPR17, GPR176, GPR18, GPR183, GPR20, GPR25, GPR27, GPR31, GPR32, GPR37, GPR37L1, GPR39, GPR4, GPR45, GPR55, GPR65, GPR68, GPR83, GPR84, GPRC6A, GPSM1, GPSM2, GPSM3, GRB2, GRK2, GRK3, GRK5, GRK6, GRM1, GRM2, GRM3, GRM4, GRM5, GRM6, GRM7, GRM8, GRP, GRPR, HBEGF, HCAR1, HCAR2, HCAR3, HCRT, HCRTR1, HCRTR2, HEBP1, HRAS, HRH1, HRH2, HRH4, HTR1B, HTR1D, HTR1E, HTR1F, HTR2A, HTR2B, HTR2C, HTR4, HTR5A, HTR6, HTR7, IAPP, INSL3, INSL5, ITGA5, ITGB1, ITPR1, ITPR2, ITPR3, ITSN1, KALRN, KISS1, KISS1R, KNG1, KPNA2, KRAS, LHB, LHCGR, LPAR1, LPAR2, LPAR3, LPAR4, LPAR5, LPAR6, LTB4R, LTB4R2, MAPK1, MAPK3, MAPK7, MC1R, MC2R, MC3R, MC4R, MC5R, MCF2, MCF2L, MCHR1, MCHR2, MGLL, MLN, MLNR, MMP3, MTNR1A, MTNR1B, NBEA, NET1, NGEF, NMB, NMBR, NMS, NMU, NMUR1, NMUR2, NPB, NPBWR1, NPBWR2, NPFF, NPFFR1, NPFFR2, NPS, NPSR1, NPW, NPY, NPY1R, NPY2R, NPY4R, NPY5R, NRAS, NTS, NTSR1, NTSR2, OBSCN, OPN1LW, OPN1MW, OPN1SW, OPN3, OPN4, OPN5, OPRD1, OPRK1, OPRL1, OPRM1, OXER1, OXGR1, OXT, OXTR, P2RY1, P2RY10, P2RY11, P2RY12, P2RY13, P2RY14, P2RY2, P2RY4, P2RY6, PAK1, PCP2, PDE10A, PDE11A, PDE1A, PDE1B, PDE1C, PDE2A, PDE3A, PDE3B, PDE4A, PDE4B, PDE4C, PDE4D, PDE7A, PDE7B, PDE8A, PDE8B, PDPK1, PDYN, PENK, PF4, PIK3CA, PIK3CG, PIK3R1, PIK3R2, PIK3R3, PIK3R5, PIK3R6, PLA2G4A, PLCB1, PLCB2, PLCB3, PLCB4, PLEKHG2, PLEKHG5, PLXNB1, PMCH, PNOC, POMC, PPBP, PPP1CA, PPP1R1B, PPP2CA, PPP2CB, PPP2R1A, PPP2R1B, PPP2R5D, PPP3CA, PPP3CB, PPP3CC, PPP3R1, PPY, PREX1, PRKACA, PRKACB, PRKACG, PRKAR1A, PRKAR1B, PRKAR2A, PRKAR2B, PRKCA, PRKCB, PRKCD, PRKCE, PRKCG, PRKCH, PRKCQ, PRKX, PROK1, PROK2, PROKR1, PROKR2, PSAP, PTAFR, PTGDR, PTGDR2, PTGER1, PTGER2, PTGER3, PTGER4, PTGFR, PTGIR, PTH, PTH1R, PTH2, PTH2R, PTHLH, PYY, QRFP, QRFPR, RAMP1, RAMP2, RAMP3, RASGRF2, RASGRP1, RASGRP2, RGR, RGS1, RGS10, RGS11, RGS12, RGS13, RGS14, RGS16, RGS17, RGS18, RGS19, RGS2, RGS20, RGS21, RGS22, RGS3, RGS4, RGS5, RGS6, RGS7, RGS8, RGS9, RGSL1, RHO, RHOA, RHOB, RHOC, RLN2, RLN3, RNR2, ROCK1, ROCK2, RPS6KA1, RPS6KA2, RPS6KA3, RRH, RXFP1, RXFP2, RXFP3, RXFP4, S1PR2, S1PR3, S1PR4, S1PR5, SAA1, SCT, SCTR, SHC1, SOS1, SOS2, SRC, SST, SSTR1, SSTR2, SSTR3, SSTR4, SSTR5, SUCNR1, TAAR1, TAAR2, TAAR3P, TAAR5, TAAR6, TAAR8, TAAR9, TAC1, TAC3, TACR1, TACR2, TACR3, TAS1R1, TAS1R2, TAS1R3, TAS2R1, TAS2R10, TAS2R13, TAS2R14, TAS2R16, TAS2R19, TAS2R20, TAS2R3, TAS2R30, TAS2R31, TAS2R38, TAS2R39, TAS2R4, TAS2R40, TAS2R41, TAS2R42, TAS2R43, TAS2R45, TAS2R46, TAS2R5, TAS2R50, TAS2R60, TAS2R7, TAS2R8, TAS2R9, TBXA2R, TIAM1, TIAM2, TRH, TRHR, TRIO, TRPC3, TRPC6, TRPC7, TSHB, TSHR, UTS2, UTS2B, UTS2R, VAV1, VAV2, VAV3, VIP, VIPR1, VIPR2, XCL1, XCL2, XCR1